MNXR176099: chondroitin AC lyase

Reaction: beta-D-4-deoxy-Delta(4)-GlcpA-(1->3)-beta-D-GalpNAc6S (MNXM732979) = Chondroitin-Sulfate-C (MNXM739600)
Not balanced or not checked.
Compounds:
- beta-D-4-deoxy-Delta(4)-GlcpA-(1->3)-beta-D-GalpNAc6S (MNXM732979; chebi:63267), C14H19NO14S, charge -2, SMILES CC(=O)N[C@@H]1[C@@H](O[C@@H]2OC(C(=O)[O-])=C[C@H](O)[C@H]2O)[C@@H](O)[C@@H](COS(=O)(=O)[O-])O[C@H]1O
- Chondroitin-Sulfate-C (MNXM739600; seedM:cpd26720), C14H19NO15S*2, charge -2, SMILES [*]O[C@@H]1O[C@H](COS(=O)(=O)[O-])[C@H](O)[C@H](O[C@@H]2O[C@H](C(=O)[O-])[C@@H](O[*])[C@H](O)[C@H]2O)[C@H]1NC(C)=O
EC numbers: 4.2.2.20 (chondroitin-sulfate-ABC endolyase); 4.2.2.5 (chondroitin AC lyase)

The same reaction in each source database:
- ModelSEED rxn21962 (chondroitin AC lyase; ChnAC; RXN-11572.c; chondroitin AC eliminase; chondroitin sulfate lyase; chondroitinase (ambiguous); chondroitinase AC): Chondroitin-Sulfate-C = 4-Deoxy-beta-D-gluc-4-enuronosyl-(1,3)-N-acetyl-D-galactosamine 6-sulfate
